Candidate Homo sapiens genes, from OCR of the figure and alias matching: NLRP1, NLRP3, NLRC4, AIM2, GSDMD, GSDME, TNF, RIPK1, FADD, CASP6, ZBP1, RIPK3, CASP8, GSDMB, GSDMC, GZMA, GZMB

Caption: Schematic illustration of the different pyroptosis pathways. (A) In the canonical inflammasome pathway, pathogen-associated molecular patterns or damage-associated molecular patterns like viruses, bacteria, toxins, ATP, or ROS stimulates inflammasome, which then activates caspase-1 to cleave GSDMD for pore formation. (B) LPS from Gram-negative bacteria activates caspase-4/5/11 directly, followed by GSDMD cleavage to execute pyroptosis in the non-canonical inflammasome pathway. (C) Apoptotic caspases-mediated pyroptosis pathway can be engaged through mechanisms such as caspase-3/GSDME, caspase-8/GSDMC, caspase-6/GSDMB, and so on. (D) In the granzymes-mediated pathway, GZMA or GZMB derived from cytotoxic lymphocytes can cleave GSDMB or GSDME respectively for pore formation and pyroptosis.
Paper: Pyroptosis in inflammatory diseases and cancer. Zhiping Rao, et al. Theranostics. 2022;12(9):4310-4329. PMC9169370, F2
Pathway figure: Pyroptosis in inflammatory diseases and cancer
